MNXR183067: reaction in the MetaNetX namespace

Reaction: GDP + Monofucosyllactoisooctaosylceramide = GDP-L-fucose + para-isopropylaniline
Not balanced or not checked.

The same reaction in each source database:
- ModelSEED rxn39602: GDP-L-fucose + iso-nLc8Cer = GDP + Monofucosyllactoisooctaosylceramide
